Selenocysteinyl-tRNA(Sec) biosynthesis in Borreliella burgdorferi (strain ATCC 35210 / DSM 4680 / CIP 102532 / B31) (Borrelia burgdorferi)

Class: Aminoacyl-tRNA biosynthesis

Sub-pathway: L-seryl-tRNA(Sec) from L-serine and tRNA(Sec)
Step 1 of 1: Serine--tRNA ligase, gene serS (BB_0226), UniProt O51244, EC 6.1.1.11
  tRNA(Ser) + L-serine + ATP = L-seryl-tRNA(Ser) + AMP + diphosphate + H(+) [RHEA:12292]
  tRNA(Sec) + L-serine + ATP = L-seryl-tRNA(Sec) + AMP + diphosphate + H(+) [RHEA:42580]
  Location: Cytoplasm
  Function: Catalyzes the attachment of serine to tRNA(Ser). Is also able to aminoacylate tRNA(Sec) with serine, to form the misacylated tRNA L-seryl-tRNA(Sec), which will be further converted into selenocysteinyl-tRNA(Sec).
  Evidence for the pathway: by sequence model
